# BAZ2A
Organism: Homo sapiens
Identifier: Q9UIF9
Protein name: Bromodomain adjacent to zinc finger domain protein 2A

Regulation collected from pathway and interaction resources:
1. ATM (Serine-protein kinase ATM) acts on BAZ2A [SPIKE; PMID 17525332]
2. ATR (Serine/threonine-protein kinase ATR) acts on BAZ2A [SPIKE; PMID 17478428]
3. CDK2 (Cyclin-dependent kinase 2) acts on BAZ2A [HPRD, NetworKIN, PhosphoSite, iPTMnet; PMID 17570479]
4. KAT8 (Histone acetyltransferase KAT8) acts on BAZ2A [dbPTM; PMID 19578370]
5. FOXP3 (Forkhead box protein P3) regulates transcription of BAZ2A [HTRIdb; PMID 20554955]
6. hsa-miR-100 targets the mRNA of BAZ2A [ncRDeathDB; PMID 25493074]
7. hsa-miR-100* targets the mRNA of BAZ2A [ncRDeathDB; PMID 25493074]
8. pRNA acts on BAZ2A [lncrnadb; PMID 16678107]
9. Phosphorylation at Ser509 by CDK2 [HPRD, PhosphoSite]
10. Acetylation at Lys680 by KAT8 [dbPTM; PMID 19578370]
11. Phosphorylation at Ser1183 by CDK2 [PhosphoSite]
12. Phosphorylation at Ser1184 by CDK2 [HPRD, PhosphoSite]
13. Binding partners, no direction known: ABL1 [DOMINO, SPIKE; PMID 17474147]; FYN [DOMINO, SPIKE; PMID 17474147]; GRB2 [DOMINO, SPIKE; PMID 17474147]; NCK1 [DOMINO, SPIKE; PMID 17474147]; SMARCA5 [BioGRID, HINT, HPRD; PMID 11532953, 16085498, 35271311]; TTF1 [HINT, HPRD, Lit-BM-17; PMID 11532953, 15292447]

Intercellular roles and location: intracellular, receptor